Phytotoxin coronatine enhances heat tolerance via maintaining photosynthetic performance in wheat based on Electrophoresis and TOF-MS analysis
Phytotoxin coronatine enhances heat tolerance via maintaining photosynthetic performance in wheat based on Electrophoresis and TOF-MS analysis. Yuyi Zhou, et al. Sci Rep. 2015;5:13870. PMC4562268, F5

When coronatine enters a plant cell, two branches of signaling occur. One is the hormone system. Coronatine and Jasmonate share the same receptor, COI1. The receptors of IAA, JA and Gibberellins are components of the SCF complex that consists of ASK, CUL and RBX, so coronatine can affect IAA, JA and Gibberellins pathways by receptor COI1. Coronatine also promotes stomata reopening through the E3 ligase subunit COI1. The pathway for stomatal closure involves triggering of the salicylic acid (SA) and abscisic acid (ABA) signaling pathways. The precursor of the ethylene ACC is similar to CMA, which is the precursor of coronatine. Thus coronatine improves plant production of ethylene. In brief, coronatine can manipulate almost every hormone signaling pathway. The other is physiological metabolism, coronatine mainly affects nitrogenous metabolism first. High concentration coronatine can lead to leaf chlorosis, but low concentration coronatine makes wheat leaves show a greener phenotype under heat stress. This function works by regulating protein processed and chloroplast ultrastructure to maintain photosynthetic performance in plants.
